MNXR99774: Glycolipid 1,2-alpha-D-mannosyltransferase

Reaction: GDP + alpha D Mannosyl 4 beta D mannosyl diacetylchitobiosyldiphosphodolichol = GDP-alpha-D-mannose + alpha D mannosyl 3 beta D mannosyl diacetylchitodiphosphodolichol
Not balanced or not checked.
EC numbers: 2.4.1.131 (GDP-Man:Man3GlcNAc2-PP-dolichol alpha-1,2-mannosyltransferase)

The same reaction in each source database:
- BiGG G12MT2_cho (Glycolipid 1,2-alpha-D-mannosyltransferase): GDP C10H12N5O11P2 + H+ + (alpha-D-Mannosyl)4-beta-D-mannosyl-diacetylchitobiosyldiphosphodolichol = GDP-D-mannose + (alpha-D-mannosyl)3-beta-D-mannosyl-diacetylchitodiphosphodolichol
- BiGG G12MT2g (Glycolipid 1 2 alpha D mannosyltransferase Golgi apparatus): GDP C10H12N5O11P2 + H+ + alpha D Mannosyl 4 beta D mannosyl diacetylchitobiosyldiphosphodolichol C61H104N2O42P2 = GDP-D-mannose + alpha D mannosyl 3 beta D mannosyl diacetylchitodiphosphodolichol C55H94N2O37P2
